Relations of Homo sapiens prostaglandin C2 in Recon X, through Pathway Commons
These relations were computed from reaction records, so a cited paper may support only one of the underlying steps.

prostaglandin C2 is produced from prostaglandin A2 [PMID 234423, 11301410]; prostaglandin B2 [PMID 234423].
prostaglandin C2 is used to produce prostaglandin A2 [PMID 234423]; prostaglandin B2 [PMID 234423, 11301410].